Schematic summary of methionine-deficiency(MD)-induced effects on Beta-cell differentiation and offspring metabolic reprogramming from both in vitro and in vivo studies
Offspring metabolic programming via the maternal diet increases susceptibility to metabolic dysregulation. Xuguang Li, et al. eBioMedicine. 2025 Aug;118(NA). PMC12266555, F7

Schematic summary of methionine-deficiency(MD)-induced effects on β-cell differentiation and offspring metabolic reprogramming from both in vitro and in vivo studies.In vitro: MD during hiPSC differentiation impairs terminal β-cell differentiation, increasing β-cell markers while reducing non-β-cell markers. In vivo: The lower panel illustrates the effects of maternal MD during the initiation of pancreatic progenitor (PP) differentiation in foetal life. A short-term maternal MD diet (E12.5–E14.5) alters maternal gut microbiota composition, notably increasing R. flavefaciens, which elevates circulating creatine levels. This maternal microbiota–metabolite axis disrupts foetal pancreatic metabolic pathways, including polyamine synthesis and glucose–lipid metabolism, and enhances pancreatic differentiation. Offspring exposed to maternal MD show impaired glucose tolerance by week 10, and under a high-fat diet feeding, increased susceptibility to obesity and metabolic dysregulation. Creatine serves as a key signalling metabolite linking maternal microbial changes to offspring metabolic reprogramming

Automatic matches of the figure's words to Homo sapiens gene names (unchecked): IRF6, INPP5K, MAFA, KLRG1, CD36, FAT1
